# TSC22D3
Type: protein
Organism: Homo sapiens
Identifier: Q99576
Protein name: TSC22 domain family protein 3

Curated causal relations that act on it:
- CRTC2 (CREB-regulated transcription coactivator 2) up-regulates the quantity of TSC22D3 by transcriptional regulation.
  Evidence (PMID 26652733; Homo sapiens): CRTC2 knockdown attenuates glucocorticoid-responsive GILZ mRNA expression in HeLa cells
- FOXO3 (Forkhead box protein O3) up-regulates the activity of TSC22D3 by transcriptional regulation.
  Evidence (PMID 15031210; Mus musculus): We then characterized the human gilz promoter and showed that FoxO3 (Forkhead box class O3) binding to the Forkhead responsive elements identified in the promoter is necessary for induction of gilz expression upon IL-2 withdrawal
- FOXO3 (Forkhead box protein O3) increases the expression of TSC22D3 by transcriptional regulation.
  Evidence (PMID 15705665; Mus musculus, CTLL-2 cell): We have analyzed the promoter of human gilz (glucocorticoid-induced leucine zipper), a dexamethasone-inducible gene that is involved in regulating apoptosis, and identified six glucocorticoid (GC)-responsive elements and three Forkhead responsive elements (FHREs).
- NR3C1 (Glucocorticoid receptor) increases the expression of TSC22D3 by transcriptional regulation (indirect).
  Evidence (PMID 9430225; Mus musculus, thymocyte): In thymocytes and peripheral T cells, GILZ gene expression is induced by DEX